Butyrylthiocholine
Mus musculus, Comparative Toxicogenomics Database, MeSH D002092

Interactions in context:
- BCHE protein results in increased hydrolysis of Butyrylthiocholine (PMID 22407886)
